EC 4.2.3.114: gamma-terpinene synthase (BRENDA)
Synonyms: CitMTSL61, ClcTS, Os04g27790, OsTPS24, OvTPS2, RPS2, terpene synthase 24, TPS1, TPS2, TPS4, TvTPS, TvTPS1, TvTPS2

Wise, M.L.; Savage, T.J.; Katahira, E.; Croteau, R. Monoterpene synthases from common sage (Salvia officinalis). cDNA isolation, characterization, and functional expression of (+)-sabinene synthase, 1,8-cineole synthase, and (+)-bornyl diphosphate synthase (1998), J. Biol. Chem., 273, 14891-14899.
Organisms: Salvia officinalis
Protein: O81193
Reaction and mechanism: geranyl diphosphate = gamma-terpinene + diphosphate (major products sabinene and gamma-terpinene are formed by a cyclization mechanism involving a 1,2-hydride shift in the alpha-terpinyl cation intermediate)
Substrates and products: geranyl diphosphate + H2O -> gamma-terpinene + diphosphate (product: 63% sabinene, 21% gamma-terpinene, 7% terpinolene, 6.5% limonene, and 2.5% myrcene)
KM: 0.0074 mM for geranyl diphosphate (pH 7.1, 31°C)
Localisation: chloroplast
Subunits: x * 68490, calculated
Molecular weight: 68490 Da (x * 68490, calculated)
pI: 5.2 (calculated)
Cloning: expression in Escherichia coli

Lucker, J.; El Tamer, M.K.; Schwab, W.; Verstappen, F.W.; van der Plas, L.H.; Bouwmeester, H.J.; Verhoeven, H.A. Monoterpene biosynthesis in lemon (Citrus limon). cDNA isolation and functional analysis of four monoterpene synthases (2000), Eur. J. Biochem., 269, 3160-3171.
Organisms: Citrus limon
Protein: Q8L5K4
Substrates and products: geranyl diphosphate -> gamma-terpinene + diphosphate (product: products are 71.4% gamma-terpinene, with lower amounts of limonene (9.1%), alpha-pinene (5.6%), beta-pinene (4.7%), alpha-terpinolene (3.7%), alpha-thujene (2.5%), alpha-terpinene (1.7%), myrcene (0.9%), sabinene (0.4%) and a trace of p-cymene)
Metals and ions: Mg2+ (or Mn2+, Mn2+ is preferred over Mg2+); Mn2+ (or Mg2+, Mn2+ is preferred over Mg2+, optimum concentration 0.6 mM)
KM: 0.0027 mM for geranyl diphosphate (pH 7.0, 30°C)
Source tissue: fruit (glants of fruit lavedo and fruit peel)
Cloning: expression in Escherichia coli

LaFever, R.E.; Croteau, R. Hydride shifts in the biosynthesis of the p-menthane monoterpenes alpha-terpinene, gamma-terpinene, and beta-phellandrene (1993), Arch. Biochem. Biophys., 301, 361-366.
Organisms: Thymus vulgaris
Reaction and mechanism: geranyl diphosphate = gamma-terpinene + diphosphate (ionization of geranyl diphosphate folded in left-handed helical form gives, by syn-isomerization, (3R)-linalyl diphosphate, which by rotation about C2-C3 provides the cisoid, anti-endo conformation. Ionization and cyclization of this bound intermediate yield the (4R)-alpha-terpinyl cation that, following the 1,2-hydride shift, affords the terpinen-4-yl cation. Loss of the (5S)-proton terminates the reaction to generate gamma-terpinene)
Substrates and products: geranyl diphosphate -> gamma-terpinene + diphosphate (product: ionization of geranyl diphosphate folded in left-handed helical form gives, by syn-isomerization, (3R)-linalyl diphosphate, which by rotation about C2-C3 provides the cisoid, anti-endo conformation. Ionization and cyclization of this bound intermediate yield the (4R)-alpha-terpinyl cation that, following the 1,2-hydride shift, affords the terpinen-4-yl cation. Loss of the (5S)-proton terminates the reaction to generate gamma-terpinene)

Poulose, A.; Croteau, R. gamma-Terpinene synthetase: A key enzyme in the biosynthesis of aromatic monoterpenes (1978), Arch. Biochem. Biophys., 191, 400-411.
Organisms: Thymus vulgaris
Reaction and mechanism: geranyl diphosphate = gamma-terpinene + diphosphate (mechanism involves the cyclizazion of the acyclic precursor, loss of a proton from C5 to form the delta4 double bond, and a 1,2-hydride shift fom C4 to C8 to give gamma-terpinene)
Substrates and products: geranyl diphosphate -> gamma-terpinene + diphosphate; neryl diphosphate -> gamma-terpinene + diphosphate (product: 75% gamma-terpinene, 20% alpha-thujene, 5% alpha-terpineol, partially purified enzyme)
Metals and ions: Mg2+ (or Mn2+, required, Mg2+ is preferred over Mn2+); Mn2+ (or Mg2+, required, about 60% of the efficiency qith Mg2+)
Inhibitors (-): EDTA (1 mM, complete inactivation); not inhibitory: gamma-terpinene, p-cymene, thymol
KM: 0.009 mM for neryl diphosphate (pH 6.6, 30°C); 0.014 mM for geranyl diphosphate (pH 6.6, 30°C)
Molecular weight: 96000 Da (gel filtration)
pH optimum: 6.8
Stability: addition of either 20% glycerol or 1 mM substrate does not significantly improve stability
Storage: 0°C, 40 mM sodium phosphate, 5 mM MgCl2, 0.5 mM dithioerythritol, loss of 60% of activity within 1 week
Purification: partial

Alonso, W.R.; Croteau, R. Purification and characterization of the monoterpene cyclase gamma-terpinene synthase from Thymus vulgaris (1991), Arch. Biochem. Biophys., 286, 511-517.
Organisms: Thymus vulgaris
Substrates and products: geranyl diphosphate -> gamma-terpinene + diphosphate (product: products are about 64% gamma-terpinen, 10% alpha-thujene, 4% myrcene, 4% alpha-terpinene, 2% limonene, 3% linalool, 2% terpinen-4-ol, 3% alpha-terpineol)
Metals and ions: Mg2+ (or Mn2+, required. Optimum concentration 20 mM); Mn2+ (or Mg2+, required. 50% of the efficiency with Mg2+)
Inhibitors (-): 4-hydroxymercuribenzoate; benzyl bromide; diethyl dicarbonate; diphosphate
IC50: 0.0035 mM for 4-hydroxymercuribenzoate (pH 6.8, 30°C); 0.01 mM for diethyl dicarbonate (pH 7.0, 30°C); 0.5 mM for diphosphate (pH 6.8, 30°C); 2 mM for benzyl bromide (pH 6.0, 30°C)
KM: 0.0026 mM for geranyl diphosphate (pH 6.8, 30°C)
Specific activity: 149 µmol/min/mg (pH 6.8, 30°C)
Localisation: soluble
Subunits: dimer (2 * 55000, SDS-PAGE)
Molecular weight: 55000 Da (2 * 55000, SDS-PAGE); 96000 Da (gel fitlration)
pH optimum: 6.8
pI: 4.9 (isoelectric focusing)

Suzuki, Y.; Sakai, H.; Shimada, T.; Omura, M.; Kumazawa, S.; Nakayama, T. Characterization of gamma-terpinene synthase from Citrus unshiu (Satsuma mandarin) (2004), Biofactors, 21, 79-82.
Organisms: Citrus unshiu
Protein: CitMTSL3 (Q6F5H1)
Substrates and products: geranyl diphosphate -> gamma-terpinene + diphosphate (product: plus small amounts of alpha-pinene, limonene)
Cloning: expression in Escherichia coli

Lukas, B.; Samuel, R.; Novak, J. Oregano or marjoram? The enzyme gamma-terpinene synthase affects chemotype formation in the genus Origanum (2010), Isr. J. Plant Sci., 58, 211-220.
Organisms: Origanum syriacum
Protein: G3LTY3 (six different variants of the gene are distinguishable according to sequence characteristics in intron 3, after comprehensive analysis in Origanum dubium, Origanum majorana, Origanum onites, and Origanum syriacum. The formation of characteristic essential oil compounds is associated with the presence of variants 1 and/or 3 and/or 4 in the gene. In plants lacking these variants, the compounds are completely absent or present in trace amounts only)

Crocoll, C.; Asbach, J.; Novak, J.; Gershenzon, J.; Degenhardt, J. Terpene synthases of oregano (Origanum vulgare L.) and their roles in the pathway and regulation of terpene biosynthesis (2010), Plant Mol. Biol., 73, 587-603.
Organisms: Origanum vulgare
Protein: TPS2 (E2E2P0)
Substrates and products: geranyl diphosphate -> gamma-terpinene + diphosphate (product: products are 80% gamma-terpinene and the minor products, alpha-thujene (7.2%), alpha-terpinene (6%), myrcene (2.6%), sabinene (1.3%), (+)-R-limonene (1.2%), alpha-pinene (1%) and alpha-phellandrene (0.8%), as well as trace amounts of p-cymene and beta-pinene)
Metals and ions: Mg2+ (or Mn2+, required. Optimum concentration of Mg2+ 0.025 mM, 44% of the activity wit Mn2+); Mn2+ (or Mg2+, required. Mn2+ is preferred over Mg2+, optimum concentration 0.001 mM)
KM: 0.00871 mM for geranyl diphosphate (pH 6.8, 30°C)
Expression: terpene synthase expression levels directly control the composition of the essential oil
Source tissue: leaf
pH optimum: 6.8
pH range: 6-6.5 (half maximal activity); 7.2-7.5 (half maximal activity)
Temperature optimum: 28 °C
Names used: RPS2

Mendes, M.D.; Barroso, J.G.; Oliveira, M.M.; Trindade, H. Identification and characterization of a second isogene encoding alpha-terpinene synthase in Thymus caespititius (2014), J. Plant Physiol., 171, 1017-1027.
Organisms: Thymus caespititius
Protein: A0A068EN29
Substrates and products: geranyl diphosphate -> gamma-terpinene + diphosphate (product: plus minor products alpha-thujene, alpha-pinene, sabinene, beta-myrcene, alpha-terpinene); no substrate farnesyl diphosphate
Source tissue: leaf; no expression in root; shoot (high expression in shoot of in vitro plantlet)
Names used: TPS4

Lima, A.S.; Schimmel, J.; Lukas, B.; Novak, J.; Barroso, J.G.; Figueiredo, A.C.; Pedro, L.G.; Degenhardt, J.; Trindade, H. Genomic characterization, molecular cloning and expression analysis of two terpene synthases from Thymus caespititius (Lamiaceae) (2013), Planta, 238, 191-204.
Organisms: Thymus caespititius
Protein: TPS2 (R4JHV6) (carvacrol-rich plant, cloning from chemically distinct Thymus caespititius plants)
Substrates and products: geranyl diphosphate -> gamma-terpinene + diphosphate (product: plus minor products such as alpha-terpinene and alpha-thujene)
Subunits: x * 66268, calculated
Molecular weight: 66268 Da (x * 66268, calculated)
pI: 4.6 (calculated)
Crystal structure: homology modeling based on gamma-terpinene synthase from Origanum vulgare. Besides the aspartate-rich region DDxxD, the sites Asp452, Thr456 and Glu460 involved on stabilization of active site by Mg2+ cofactor are also conserved

Rudolph, K.; Parthier, C.; Egerer-Sieber, C.; Geiger, D.; Muller, Y.A.; Kreis, W.; Mueller-Uri, F. Expression, crystallization and structure elucidation of gamma-terpinene synthase from Thymus vulgaris (2016), Acta Crystallogr. Sect. F, 72, 16-23 .
Organisms: Thymus vulgaris
Protein: TPS1 (A0A0M3Q1Q3), TPS2 (K9Y6Y9) (TPS1 (A0A0M3Q1Q3): isozyme TvTPS1; TPS2 (K9Y6Y9): isozyme TvTPS2)
Natural substrates and products: geranyl diphosphate -> gamma-terpinene + diphosphate
Substrates and products: product identification and quantification by GC-MS analysis
Metals and ions: Mg2+ (required)
Function: putative active site of TvTPS is deduced from its pronounced structural similarity to enzymes from other species of the Lamiaceae family involved in terpenoid biosynthesis; physiological function (The biosynthesis of gamma-terpinene, a precursor of the phenolic isomers thymol and carvacrol found in the essential oil from Thymus sp., is attributed to the activitiy of gamma-terpinene synthase (TvTPS))
Variants: D356A (site-directed mutagenesis, the activity of the mutant is completely abolished); T565A (site-directed mutagenesis, the mutation results in a 82% decrease in activity compared to wild-type)
Subunits: dimer (overall structure of each TvTPS1 monomer comprises two alpha-helical domains: an N-terminal domain comprising an alpha/alpha barrel and a C-terminal orthogonal bundle domain, crystal structure analysis)
pH optimum: 7 (assay at)
Temperature optimum: 25 °C (assay at)
Crystal structure: purified recombinant enzyme, sitting drop method, mixing of 400-600 nl of 10 mg/ml protein in 20 mM Tris-HCl, pH 7.8, 1 mM MgCl2, 4 mM DTT, with reservoir solution containing 0.2 M ammonium tartrate, pH 7.0, 20% w/v PEG 3350, in a 1:1 or 1:2 ratio, equilibration against 0.07 ml reservoir solution, 19°C, X-ray diffraction structure determination and analysis at 1.65-1.90 A resolution, two molecules (monomers A and B) in the asymmetric unit, molecular replacement using the crystal structure of (4S)-limonene synthase from Mentha spicata, PDB ID 2ong, model building
Cloning: gene TvTPS, DNA and amino acid sequence determination and analysis, recombinant expression of His-tagged enzyme in Escherichia coli strain BL21 CodonPlus
Purification: recombinant His-tagged enzyme from Escherichia coli strain BL21 CodonPlus by nickel affinity chromatography, ultrafiltration, and gel filtration
Names used: TPS1; TPS2; TvTPS; TvTPS1; TvTPS2

Bromann, K.; Toivari, M.; Viljanen, K.; Ruohonen, L.; Nakari-Setaelae, T. Engineering Aspergillus nidulans for heterologous ent-kaurene and gamma-terpinene production (2016), Appl. Microbiol. Biotechnol., 100, 6345-6359 .
Organisms: Citrus unshiu
Protein: CitMTSL61 (Q6F5H0) (i.e. Citrus nobilis var. unshiu)
Natural substrates and products: geranyl diphosphate -> gamma-terpinene + diphosphate
Substrates and products: product identification and quantification by GC-MS analysis
Metals and ions: Mg2+ (required)
pH optimum: 7.6 (assay at)
Temperature optimum: 30 °C (assay at)
Cloning: gene CitMTSL61, HA-tag and a start codon are introduced to the synthetic gene before the arginine pair at position R56-R57 by using PCR to create gTerpS, recombinant overexpression of the codon-optimized gTerpS from plasmid pHHO5 in Aspergillus nidulans strain A772 resulting in production of gamma-terpinene, and expression of codon-optimized gTerpS in Saccharomyces cerevisiae strain H2802 from vector B1181. Real-time quantitative reverse transcription PCR expression analysis. Aspergillus nidulans is capable of heterologous terpene production and thus has potential as a production host for industrially relevant compounds
Application: synthesis (recombinant expression in Aspergillus nidulans resulting in production of gamma-terpinene. Aspergillus nidulans is capable of heterologous terpene production and thus has potential as a production host for industrially relevant compounds, e.g. gamma-terpinene)
Names used: CitMTSL61

Jan, S.; Mir, J.; Shafi, W.; Faktoo, S.; Singh, D.; Wijaya, L.; Alyemeni, M.; Ahmad, P. Divergence in tissue-specific expression patterns of genes associated with the terpeniod biosynthesis in two oregano species Origanum vulgare L., and Origanum majorana (2018), Indust. Crops Prod., 123, 546-555 .
Organisms: Origanum majorana, Origanum vulgare
Protein: i.e. Origanum dubium [Origanum majorana]; TPS2 (E2E2P0) [Origanum vulgare]
Natural substrates and products: geranyl diphosphate -> gamma-terpinene + diphosphate [Origanum majorana, Origanum vulgare]
Substrates and products: GC-MS analysis of reaction product [Origanum majorana, Origanum vulgare]
Metals and ions: Mg2+ (required) [Origanum majorana, Origanum vulgare]
Function: tissue-specific expression patterns of genes associated with the terpeniod biosynthesis in two oregano species Origanum vulgare and Origanum majorana, GC-MS analysis of plant volatiles, overview [Origanum majorana, Origanum vulgare]; physiological function (the monoterpene synthase activity is predominantly regulated at the level of transcription, and the phenolic monoterpene alcohol thymol is derived from gamma-terpinene, the product of a single monoterpene synthase. Terpene synthase expression levels directly control the composition of the essential oils. Proportion (%) changes of essential oil components in different varieties of Origanum majorana, GC-MS analysis of plant volatiles, overview) [Origanum majorana]; physiological function (the monoterpene synthase activity is predominantly regulated at the level of transcription, and the phenolic monoterpene alcohol thymol is derived from gamma-terpinene, the product of a single monoterpene synthase. Terpene synthase expression levels directly control the composition of the essential oils. Proportion (%) changes of essential oil components in different varieties of Origanum vulgare, GC-MS analysis of plant volatiles, overview) [Origanum vulgare]
Localisation: chloroplast [Origanum majorana, Origanum vulgare]
Source tissue: flower [Origanum majorana, Origanum vulgare]; leaf [Origanum majorana, Origanum vulgare]; GC-MS analysis of plant volatiles at different developmental plant stages and varieties, overview [Origanum vulgare]; GC-MS analysis of plant volatiles st different developmental plant stages and varieties, overview [Origanum majorana]; stem [Origanum majorana, Origanum vulgare]
Cloning: real-time PCR enzyme expression analysis [Origanum majorana, Origanum vulgare]
Names used: TPS2 [Origanum vulgare]; TvTPS2 [Origanum vulgare]

Yoshitomi, K.; Taniguchi, S.; Tanaka, K.; Uji, Y.; Akimitsu, K.; Gomi, K. Rice terpene synthase 24 (OsTPS24) encodes a jasmonate-responsive monoterpene synthase that produces an antibacterial gamma-terpinene against rice pathogen (2016), J. Plant Physiol., 191, 120-126 .
Organisms: Oryza sativa
Protein: cv. Nipponbare
Natural substrates and products: geranyl diphosphate -> gamma-terpinene + diphosphate
Function: physiological function (enzyme OsTPS24 is localized in chloroplasts and produced the monoterpene, gamma-terpinene. The amount of gamma-terpinene increased after jasmonate treatment. gamma-Terpinene has significant antibacterial activity against Xanthomonas oryzae pv. oryzae (Xoo), but it does not show significant antifungal activity against Magnaporthe oryzae. The antibacterial activity of gamma-terpinene against Xoo is caused by damage to bacterial cell membranes. These results suggest that gamma-terpinene plays an important role in jasmonate-induced resistance against Xoo, and that it functions as an antibacterial compound in rice plants)
Expression: up-regulated (the enzyme encoded by gene OsTPS24 is highly induced about 20fold by jasmonate, expression pattern, overview)
Localisation: chloroplast (the enzyme has a chloroplast transit sequence); in general, monoterpene synthases contain a transit peptide for translocation to plastids and sesquiterpene synthases are localized in the cytoplasm
Source tissue: leaf
Subunits: x * 67700, about, sequence calculation
pH optimum: 7.5 (assay at)
Temperature optimum: 30 °C (assay at)
Cloning: gene OsTPS24, DNA and amino acid sequence determination and analysis, quantitative RT-PCR expression analysis, functional recombinant expression of His-tagged recombinant TPS24 lacking the putative chloroplast transit sequence in Escherichia coli, expression of GFP-tagged enzyme in Oryza sativa protoplasts chloroplasts
Purification: recombinant His-tagged recombinant TPS24 lacking the putative chloroplast transit sequence from Escherichia coli by nickel affinity chromatography and dialysis
Names used: Os04g27790 (locus name); OsTPS24; terpene synthase 24